7,8-dihydroneopterin triphosphate biosynthesis in Yersinia pestis

Class: Cofactor biosynthesis

Sub-pathway: 7,8-dihydroneopterin triphosphate from GTP
Step 1 of 1: GTP cyclohydrolase 1, gene folE (YPO1505), UniProt Q8ZG15, EC 3.5.4.16
  GTP + H2O = 7,8-dihydroneopterin 3'-triphosphate + formate + H(+) [RHEA:17473]
  Evidence for the pathway: by sequence model
